Pathway: tricarboxylic acid cycle
Organism: Shewanella frigidimarina (strain NCIMB 400)

Class: Carbohydrate metabolism

Sub-pathway: succinate from succinyl-CoA (ligase route)
Step 1 of 1: Succinate--CoA ligase [ADP-forming] subunit beta, gene sucC (Sfri_2341), UniProt Q080X8, EC 6.2.1.5
  succinyl-CoA + ADP + phosphate => succinate + ATP + CoA [RHEA:17661]
  succinyl-CoA + GDP + phosphate => GTP + succinate + CoA [RHEA:22120]
  Cofactors: Mg(2+)
  Function: Succinyl-CoA synthetase functions in the citric acid cycle (TCA), coupling the hydrolysis of succinyl-CoA to the synthesis of either ATP or GTP and thus represents the only step of substrate-level phosphorylation in the TCA. The beta subunit provides nucleotide specificity of the enzyme and binds the substrate succinate, while the binding sites for coenzyme A and phosphate are found in the alpha subunit.
  Evidence for the pathway: by sequence model
